Polyethylene Glycols
organism not stated, Comparative Toxicogenomics Database, MeSH D011092

Polyethylene Glycols results in increased expression of protein mutant form:
- ABCC1 (PMID 22232552)

Interactions in context:
- [CAT protein co-treated with Polyethylene Glycols] inhibits the reaction [2,3,5-(triglutathion-S-yl)hydroquinone results in increased abundance of Reactive Oxygen Species] (PMID 21135414)
- [[CAT protein co-treated with Polyethylene Glycols] inhibits the reaction [2,3,5-(triglutathion-S-yl)hydroquinone results in increased abundance of Reactive Oxygen Species]] inhibits the reaction [2,3,5-(triglutathion-S-yl)hydroquinone results in increased phosphorylation of and results in increased activity of MAPK1 protein] (PMID 21135414)
- [[CAT protein co-treated with Polyethylene Glycols] inhibits the reaction [2,3,5-(triglutathion-S-yl)hydroquinone results in increased abundance of Reactive Oxygen Species]] inhibits the reaction [2,3,5-(triglutathion-S-yl)hydroquinone results in increased phosphorylation of and results in increased activity of MAPK3 protein] (PMID 21135414)
- [[CAT protein co-treated with Polyethylene Glycols] inhibits the reaction [2,3,5-(triglutathion-S-yl)hydroquinone results in increased abundance of Reactive Oxygen Species]] inhibits the reaction [2,3,5-(triglutathion-S-yl)hydroquinone results in increased phosphorylation of and results in increased activity of MAPK8 protein] (PMID 21135414)
- [[CAT protein co-treated with Polyethylene Glycols] inhibits the reaction [2,3,5-(triglutathion-S-yl)hydroquinone results in increased abundance of Reactive Oxygen Species]] inhibits the reaction [2,3,5-(triglutathion-S-yl)hydroquinone results in increased phosphorylation of and results in increased activity of MAPK9 protein] (PMID 21135414)

Effects on cell and tissue processes:
- Polyethylene Glycols inhibits the reaction [APP protein results in increased autophagy], in Brain, Cell Line, Tumor (PMID 20620236)
- Polyethylene Glycols inhibits the reaction [APP protein results in increased cell death], in Brain, Cell Line, Tumor (PMID 20620236)
- Polyethylene Glycols inhibits the reaction [APP protein results in increased response to oxidative stress], in Brain, Cell Line, Tumor (PMID 20620236)
